# Fig4, FIG4 phosphoinositide 5-phosphatase (Rattus norvegicus)

Lipid-related gene in the LIPID MAPS Proteome Database (LMP013318). Gene ID 309855. UniProt Q0Z843.

Synonyms: Sac3; Kiaa0274; RGD1311375;
Map Location: 20q12
Reactome pathways: Metabolism; Metabolism of lipids and lipoproteins; Phospholipid metabolism; PI Metabolism; Synthesis of PIPs at the early endosome membrane; Synthesis of PIPs at the Golgi membrane; Synthesis of PIPs at the late endosome membrane
GO function: phosphatidylinositol-3-phosphatase activity (IDA); phosphatidylinositol-4-phosphate phosphatase activity (IDA); phosphatidylinositol bisphosphate phosphatase activity (IDA)
GO process: dephosphorylation (IDA); locomotory behavior (IEA); myelin assembly (IEA); negative regulation of myelination (IEA); neuron development (IEA); phosphatidylinositol metabolic process (IEA); pigmentation (IEA); positive regulation of neuron projection development (IMP); vacuole organization (IEA)
GO component: endosome membrane (IEA)
Domains: SAC domain